Choline-phosphate cytidylyltransferase A (PCYT1A, UniProt P49585)

Organism: Homo sapiens
EC: 2.7.7.15

Function:
Controls phosphatidylcholine synthesis.

Reactions catalysed:
Phosphorylcholine => CDP-Choline
Lamivudine-triphosphate + Phosphorylcholine => Lamivudine-diphosphate-choline + Pyrophosphate